MNXR156068: Enoyl-CoA hydratase (16:5(2E,6Z,9Z,12Z,15Z))

Reaction: 3-hydroxy-(6Z,9Z,12Z,15Z)-hexadecatetraenoyl-CoA (MNXM1091792) = (2E,6Z,9Z,12Z,15Z)-hexadecapentaenoyl-CoA (MNXM1093104) + H2O (WATER)
Not balanced or not checked.

The same reaction in each source database:
- BiGG ECH165_2E6Z9Z12Z15Z_m (Enoyl-CoA hydratase (16:5(2E,6Z,9Z,12Z,15Z))): 3-hydroxy-(6Z,9Z,12Z,15Z)-hexadecatetraenoyl-CoA = H2O H2O + (2E,6Z,9Z,12Z,15Z)-hexadecapentaenoyl-CoA
